7,8-dihydroneopterin triphosphate biosynthesis in Saccharolobus islandicus (strain Y.N.15.51 / Yellowstone #2) (Sulfolobus islandicus)

Class: Cofactor biosynthesis

Sub-pathway: 7,8-dihydroneopterin triphosphate from GTP
Step 1 of 1: GTP cyclohydrolase 1, gene folE (YN1551_1070), UniProt C3NGB7, EC 3.5.4.16
  GTP + H2O = 7,8-dihydroneopterin 3'-triphosphate + formate + H(+) [RHEA:17473]
  Evidence for the pathway: by sequence model
